Target: CSNK2A1
Organism: Homo sapiens
Identifier: P68400
Protein name: Casein kinase II subunit alpha

Regulation collected from pathway and interaction resources:
CSNK2A1 (Casein kinase II subunit alpha) acts on CSNK2A1 [BioGRID, HINT, HPRD, HuRI, IntAct, PhosphoSite, iPTMnet; PMID 15882073, 10512750, 12628923, 15740749, 18082144, 18291315, 19361447, 23474121, 24013921, 24175891, 24218616, 25961323, 26985319, 28451126, 28485934, 28495381, 29236079, 29732088, 29759799, 29966873, 31559376, 32589844, 32883634, 33119282, 33317841, 33484635, 33571828, 34323071, 35271311, 35445078, 36426237, 37077385, 37487467, 2192260, 32296183, 11439109]
CSNK2A2 (Casein kinase II subunit alpha') activates CSNK2A1 [HINT, IntAct, Lit-BM-17, SPIKE, Wang; PMID 19011756, 25519132, 25852190, 26496610, 32707033, 33961781, 35271311, 23455922, 26186194, 27705803]
CDK1 (Cyclin-dependent kinase 1) activates CSNK2A1 [BioGRID, HINT, HPRD, HPRD-phos, Kinexus, PhosphoPoint, PhosphoSite, SIGNOR, SPIKE, dbPTM, iPTMnet, phosphoELM; PMID 1400350, 16371510, 18691976, 20068231, 7592773, 96029687, 30392930, 19941816, 19387552]
MAPK14 (Mitogen-activated protein kinase 14) activates CSNK2A1 [ACSN, Macrophage, SPIKE, Wang; PMID 10747897, 11274345, 12697810, 15649893, 16648474, 17255949, 15371334, 17072322, 14580335]
MAPK11 (Mitogen-activated protein kinase 11) activates CSNK2A1 [ACSN, Wang; PMID 10747897, 11274345, 12697810, 15649893, 16648474, 17255949]
NOLC1 (Nucleolar and coiled-body phosphoprotein 1) inhibits CSNK2A1 [HINT, HPRD, SPIKE; PMID 25852190, 29999490, 32707033, 7657714, 17038328, 18790693]
CDK11B (Cyclin-dependent kinase 11B) acts on CSNK2A1 [HINT, HPRD, PhosphoSite, phosphoELM; PMID 32707033, 33961781]
CDK12 (Cyclin-dependent kinase 12) acts on CSNK2A1 [HINT, HPRD, PhosphoSite, phosphoELM; PMID 32707033, 35271311]
FGR (Tyrosine-protein kinase Fgr) acts on CSNK2A1 [Kinexus, PhosphoPoint, PhosphoSite, iPTMnet, phosphoELM; PMID 12628006, 18691976]
LYN (Tyrosine-protein kinase Lyn) acts on CSNK2A1 [Kinexus, PhosphoNetworks, PhosphoSite, iPTMnet, phosphoELM; PMID 12628006, 18691976]
PPP2CA+PPP2R5A+PTPA complex inhibits CSNK2A1 [SPIKE; PMID 17212588, 9139659]
AKT1 (RAC-alpha serine/threonine-protein kinase) acts on CSNK2A1 [BioGRID, ELM, PhosphoPoint, PhosphoSite, iPTMnet; PMID 15818404]
HSPB8 (Heat shock protein beta-8) acts on CSNK2A1 [HPRD, PhosphoPoint; PMID 11342557]
MAPK1 (Mitogen-activated protein kinase 1) activates CSNK2A1 [HPRD, PhosphoSite, SIGNOR, iPTMnet, phosphoELM; PMID 19941816]
PRNP (Major prion protein) activates CSNK2A1 [HPRD, KEGG; PMID 11062072]
PRNP (Alternative prion protein) activates CSNK2A1 [HPRD, KEGG; PMID 11062072]
SSRP1+SUPT16H complex activates CSNK2A1 [SPIKE; PMID 12393879]
TRAF6 (TNF receptor-associated factor 6) activates CSNK2A1 [SIGNOR; PMID 29733298]
Signalling regulators without a cited paper, each acts on CSNK2A1: CDK10, CDK13, CDK16, CDK17, CDK18, CDK19, CDK2, CDK20, CDK3, CDK4, CDK5, CDK6, CDK7, CDK8, CDK9 [HPRD, PhosphoSite, phosphoELM]
Signalling regulators without a cited paper, each activates CSNK2A1: GSS [KEGG]
ETS1 (Protein C-ets-1) induces transcription of CSNK2A1 [ExTRI, NTNU.Curated, PAZAR, RegNetwork, TFactS, TRED, TRRD, TRRUST, DoRothEA confidence A; PMID 10849443, 19027835]
NFKB1 complex induces transcription of CSNK2A1 [ExTRI, TFactS, TRRUST; PMID 10849443, 19027835]
NFKB1+NFKB2 complex induces transcription of CSNK2A1 [ExTRI, TFactS, TRRUST; PMID 10849443, 19027835]
NFKB1+REL complex induces transcription of CSNK2A1 [ExTRI, TFactS, TRRUST; PMID 10849443, 19027835]
NFKB1+RELA complex induces transcription of CSNK2A1 [ExTRI, TFactS, TRRUST; PMID 10849443, 19027835]
NFKB1+RELB complex induces transcription of CSNK2A1 [ExTRI, TFactS, TRRUST; PMID 10849443, 19027835]
NFKB2 complex induces transcription of CSNK2A1 [ExTRI, TFactS, TRRUST; PMID 10849443, 19027835]
NFKB2+REL complex induces transcription of CSNK2A1 [ExTRI, TFactS, TRRUST; PMID 10849443, 19027835]
NFKB2+RELA complex induces transcription of CSNK2A1 [ExTRI, TFactS, TRRUST; PMID 10849443, 19027835]
NFKB2+RELB complex induces transcription of CSNK2A1 [ExTRI, TFactS, TRRUST; PMID 10849443, 19027835]
REL complex induces transcription of CSNK2A1 [ExTRI, TFactS, TRRUST; PMID 10849443, 19027835]
RELA complex induces transcription of CSNK2A1 [ExTRI, TFactS, TRRUST; PMID 10849443, 19027835]
RELA+RELB complex induces transcription of CSNK2A1 [ExTRI, TFactS, TRRUST; PMID 10849443, 19027835]
RELB complex induces transcription of CSNK2A1 [ExTRI, TFactS, TRRUST; PMID 10849443, 19027835]
REL+RELA complex induces transcription of CSNK2A1 [ExTRI, TFactS, TRRUST; PMID 10849443, 19027835]
REL+RELB complex induces transcription of CSNK2A1 [ExTRI, TFactS, TRRUST; PMID 10849443, 19027835]
SP1 (Transcription factor Sp1) induces transcription of CSNK2A1 [ARACNe-GTEx, ExTRI, TFactS, TRRD, TRRUST, DoRothEA confidence A; PMID 10849443, 19027835]
NFKB1 (Nuclear factor NF-kappa-B p105 subunit) induces transcription of CSNK2A1 [ARACNe-GTEx, RegNetwork, TFactS, TRED, TRRD, TRRUST, DoRothEA confidence A; PMID 19027835]
RELA (Transcription factor p65) induces transcription of CSNK2A1 [JASPAR, TRRUST, DoRothEA confidence C; PMID 19027835]
hsa-miR-125a targets the mRNA of CSNK2A1 [miRTarBase; PMID 35266446]
hsa-miR-125b targets the mRNA of CSNK2A1 [miRTarBase; PMID 24098452]
hsa-miR-186 targets the mRNA of CSNK2A1 [miRTarBase; PMID 23137536]
hsa-miR-216b-5p targets the mRNA of CSNK2A1 [miRTarBase; PMID 23137536]
hsa-miR-337-3p targets the mRNA of CSNK2A1 [miRTarBase; PMID 23137536]
hsa-miR-760 targets the mRNA of CSNK2A1 [miRTarBase; PMID 23137536]
Phosphorylation at Ser2 by LYN [KEA; PMID 18691976]; FGR [KEA; PMID 18691976]
Phosphorylation at Thr13 by AKT1 [PhosphoSite]
Phosphorylation at Tyr119 by LYN [KEA; PMID 12628006]; FGR [KEA; PMID 12628006]
Phosphorylation at Tyr182 by CSNK2A1 [HPRD, PhosphoSite]
Phosphorylation at Ser194 by LYN [KEA; PMID 18691976]; FGR [KEA; PMID 18691976]
Phosphorylation at Thr208 by CDK1 [KEA; PMID 7592773, 96029687]
Phosphorylation at Thr224 by CDK1 [HPRD, KEA; PMID 18691976, 20068231, 7592773, 96029687]
Phosphorylation at Ser226 by CDK1 [HPRD, KEA; PMID 18691976, 20068231, 7592773, 96029687]
Phosphorylation at Ser234 by CDK1 [HPRD, KEA; PMID 18691976, 20068231, 7592773, 96029687]
Phosphorylation at Tyr255 by LYN [KEA, PhosphoNetworks, PhosphoSite, phosphoELM; PMID 12628006]; FGR [KEA, PhosphoSite, phosphoELM; PMID 12628006]
Phosphorylation at Thr344 by CDK1 [HPRD, KEA, PhosphoSite, SIGNOR, dbPTM, phosphoELM; PMID 7592773, 96029687]; CDK2 [HPRD, PhosphoSite, phosphoELM]; CDK3 [HPRD, PhosphoSite, phosphoELM]; CDK5 [HPRD, PhosphoSite, phosphoELM]; CDK10 [HPRD, PhosphoSite, phosphoELM]; CDK4 [HPRD, PhosphoSite, phosphoELM]; CDK6 [HPRD, PhosphoSite, phosphoELM]; CDK7 [HPRD, PhosphoSite, phosphoELM]; CDK8 [HPRD, PhosphoSite, phosphoELM]; CDK19 [HPRD, PhosphoSite, phosphoELM]; CDK11B [HPRD, PhosphoSite, phosphoELM]; CDK9 [HPRD, PhosphoSite, phosphoELM]; CDK13 [HPRD, PhosphoSite, phosphoELM]; CDK12 [HPRD, PhosphoSite, phosphoELM]; CDK16 [HPRD, PhosphoSite, phosphoELM]; CDK17 [HPRD, PhosphoSite, phosphoELM]; CDK18 [HPRD, PhosphoSite, phosphoELM]; CDK20 [HPRD, PhosphoSite, phosphoELM]
Phosphorylation at Thr360 by CDK1 [HPRD, KEA, PhosphoSite, SIGNOR, dbPTM, phosphoELM; PMID 18691976, 20068231, 7592773, 96029687, 19941816]; MAPK1 [HPRD, PhosphoSite, SIGNOR, phosphoELM; PMID 19941816]; CDK2 [HPRD, PhosphoSite, phosphoELM]; CDK3 [HPRD, PhosphoSite, phosphoELM]; CDK5 [HPRD, PhosphoSite, phosphoELM]; CDK10 [HPRD, PhosphoSite, phosphoELM]; CDK4 [HPRD, PhosphoSite, phosphoELM]; CDK6 [HPRD, PhosphoSite, phosphoELM]; CDK7 [HPRD, PhosphoSite, phosphoELM]; CDK8 [HPRD, PhosphoSite, phosphoELM]; CDK19 [HPRD, PhosphoSite, phosphoELM]; CDK11B [HPRD, PhosphoSite, phosphoELM]; CDK9 [HPRD, PhosphoSite, phosphoELM]; CDK13 [HPRD, PhosphoSite, phosphoELM]; CDK12 [HPRD, PhosphoSite, phosphoELM]; CDK16 [HPRD, PhosphoSite, phosphoELM]; CDK17 [HPRD, PhosphoSite, phosphoELM]; CDK18 [HPRD, PhosphoSite, phosphoELM]; CDK20 [HPRD, PhosphoSite, phosphoELM]
Phosphorylation at Ser362 by CDK1 [HPRD, KEA, PhosphoSite, SIGNOR, dbPTM, phosphoELM; PMID 18691976, 20068231, 7592773, 96029687, 19941816]; MAPK1 [HPRD, PhosphoSite, SIGNOR, phosphoELM; PMID 19941816]; CDK2 [HPRD, PhosphoSite, phosphoELM]; CDK3 [HPRD, PhosphoSite, phosphoELM]; CDK5 [HPRD, PhosphoSite, phosphoELM]; CDK10 [HPRD, PhosphoSite, phosphoELM]; CDK4 [HPRD, PhosphoSite, phosphoELM]; CDK6 [HPRD, PhosphoSite, phosphoELM]; CDK7 [HPRD, PhosphoSite, phosphoELM]; CDK8 [HPRD, PhosphoSite, phosphoELM]; CDK19 [HPRD, PhosphoSite, phosphoELM]; CDK11B [HPRD, PhosphoSite, phosphoELM]; CDK9 [HPRD, PhosphoSite, phosphoELM]; CDK13 [HPRD, PhosphoSite, phosphoELM]; CDK12 [HPRD, PhosphoSite, phosphoELM]; CDK16 [HPRD, PhosphoSite, phosphoELM]; CDK17 [HPRD, PhosphoSite, phosphoELM]; CDK18 [HPRD, PhosphoSite, phosphoELM]; CDK20 [HPRD, PhosphoSite, phosphoELM]
Phosphorylation at Ser370 by CDK1 [HPRD, KEA, PhosphoSite, SIGNOR, dbPTM, phosphoELM; PMID 18691976, 20068231, 7592773, 96029687]; CDK2 [HPRD, PhosphoSite, phosphoELM]; CDK3 [HPRD, PhosphoSite, phosphoELM]; CDK5 [HPRD, PhosphoSite, phosphoELM]; CDK10 [HPRD, PhosphoSite, phosphoELM]; CDK4 [HPRD, PhosphoSite, phosphoELM]; CDK6 [HPRD, PhosphoSite, phosphoELM]; CDK7 [HPRD, PhosphoSite, phosphoELM]; CDK8 [HPRD, PhosphoSite, phosphoELM]; CDK19 [HPRD, PhosphoSite, phosphoELM]; CDK11B [HPRD, PhosphoSite, phosphoELM]; CDK9 [HPRD, PhosphoSite, phosphoELM]; CDK13 [HPRD, PhosphoSite, phosphoELM]; CDK12 [HPRD, PhosphoSite, phosphoELM]; CDK16 [HPRD, PhosphoSite, phosphoELM]; CDK17 [HPRD, PhosphoSite, phosphoELM]; CDK18 [HPRD, PhosphoSite, phosphoELM]; CDK20 [HPRD, PhosphoSite, phosphoELM]
Binding partners, no direction known: APC [Cui2007, Lit-BM-17; PMID 11972058, 25241761]; APP [HINT, InnateDB; PMID 21832049]; DDX24 [HINT, IntAct; PMID 32707033, 35271311, 22113938]; FAM133A [HINT, HuRI, IntAct; PMID 33961781, 32296183]; GPATCH2 [HINT, HuRI; PMID 32707033, 33961781, 35271311]; GPATCH2L [HINT, HuRI; PMID 32707033, 33961781, 35271311]; KIF5C [IntAct, Lit-BM-17, SPIKE; PMID 19011756]; MMTAG2 [HINT, HuRI, IntAct; PMID 32707033, 32296183]; NFYA [HuRI, IntAct; PMID 25416956, 29892012]; RNF111 [HINT, IntAct; PMID 32707033, 33961781, 21516116, 25416956, 29892012]; RNF2 [HINT, InnateDB, IntAct; PMID 21282530, 25519132, 32707033, 33961781, 35271311, 24457600]; SQSTM1 [BioGRID, HINT; PMID 27846364, 22017874]; STAC3 [HuRI, IntAct; PMID 25416956, 29892012, 32296183]; SUGT1 [BioGRID, HINT; PMID 19398558, 22869522]; THAP1 [HuRI, IntAct; PMID 25416956, 29892012, 32296183]; TSPYL2 [HINT, HuRI, IntAct; PMID 32707033, 33961781, 32296183]

Intercellular roles and location: intracellular, receptor
SIGNOR pathways: COVID-19 Causal Network; Neurotransmitters release; SARS-CoV STRESS GRANULES
NetPath pathways: Brain-derived neurotrophic factor (BDNF); Fibroblast growth factor-1 (FGF1); Leptin; Tumor necrosis factor (TNF) alpha; Wnt
SignaLink pathways: WNT